Enzyme: TOR1
Species: Saccharomyces cerevisiae
Database: iPTMnet
Note: the organism is that of the substrates

Substrates (phosphorylation sites) (4):
- SCH9 (serine/threonine protein kinase SCH9): S711 (PhosphoGRID); S726 (PhosphoGRID); S758 (PhosphoGRID); S765 (PhosphoGRID); T723 (PhosphoGRID); T737 (PhosphoGRID); PMID 17560372, 17330950, 18407956, 19684113, 19779198, 19795423, 19823750, 20489023, 20702584, 21177495, 10074427
- NPR1 (serine/threonine protein kinase NPR1): S100 (PhosphoGRID); S111 (PhosphoGRID); S116 (PhosphoGRID); S125 (PhosphoGRID); S137 (PhosphoGRID); S141 (PhosphoGRID); S159 (PhosphoGRID); S255 (PhosphoGRID); S259 (PhosphoGRID); S260 (PhosphoGRID); S288 (PhosphoGRID); S292 (PhosphoGRID); S317 (PhosphoGRID); S320 (PhosphoGRID); S328 (PhosphoGRID); S336 (PhosphoGRID); S338 (PhosphoGRID); S339 (PhosphoGRID); S347 (PhosphoGRID); S349 (PhosphoGRID); S353 (PhosphoGRID); S356 (PhosphoGRID); S385 (PhosphoGRID); S85 (PhosphoGRID); S90 (PhosphoGRID); PMID 18407956, 18980262, 17330950, 19779198, 17563356, 20702584, 20489023, 21177495
- ATG13 (serine/threonine protein kinase regulatory subunit ATG13): S348 (PhosphoGRID); S437 (PhosphoGRID); S438 (PhosphoGRID); S496 (PhosphoGRID); S535 (PhosphoGRID); S541 (PhosphoGRID); S646 (PhosphoGRID); S649 (PhosphoGRID); PMID 19684113, 19779198, 20702584, 20489023, 21177495, 15665377, 18407956
- SFP1 (zinc-coordinating transcription factor SFP1): S170 (PhosphoGRID); S183 (PhosphoGRID); S228 (PhosphoGRID); S39 (PhosphoGRID); T227 (PhosphoGRID); T446 (PhosphoGRID); Y180 (PhosphoGRID); PMID 19328065, 21177495, 18407956, 17330950
